One subsystem of Smallbone2013 - Yeast metabolic model with modular rate law, merged with Pritchard 2002 (BioModels BIOMD0000000473), a genome-scale metabolic model of Saccharomyces cerevisiae S288C: 2 reactions.
The model assigns no subsystems; reactions are grouped by the KEGG pathway of their KEGG reaction, so a group may be only a fragment of its pathway.

1. sulfate adenylyltransferase (ADP)
   ADP + sulphate ⇌ 5'-adenylyl sulfate + phosphate  (cell)

2. adenylyl-sulfate kinase
   5'-adenylyl sulfate + ATP ⇌ 3'-phospho-5'-adenylyl sulfate + ADP  (cell)

Subsystem: Sulfur metabolism